Root cap , root
Arabidopsis thaliana, GreenCells

Tissue: root

Published markers (16):
- SEX4 (dual specificity protein phosphatase (DsPTP1) family protein): DSP4; https://doi.org/10.1104/pp.18.01482
- PHS2 (alpha-glucan phosphorylase 2): PHS2; https://doi.org/10.1104/pp.18.01482
- AT4G00750 (S-adenosyl-L-methionine-dependent methyltransferases superfamily protein): AT4G00750; https://doi.org/10.1104/pp.18.01482
- AT1G26680 (transcriptional factor B3 family protein): REM17; https://doi.org/10.1104/pp.18.01482
- AT3G28540 (P-loop containing nucleoside triphosphate hydrolases superfamily protein): AT3G28540; https://doi.org/10.1104/pp.18.01482
- AMY3 (alpha-amylase-like 3): AMY3; https://doi.org/10.1104/pp.18.01482
- NCED2 (nine-cis-epoxycarotenoid dioxygenase 2): NCED2; https://doi.org/10.1104/pp.18.01482
- AT1G01570 (transferring glycosyl group transferase (DUF604)): AT1G01570; https://doi.org/10.1104/pp.18.01482
- YUC7 (YUCCA 7): YUC7; https://doi.org/10.1104/pp.18.01482
- AT3G10320 (Glycosyltransferase family 61 protein): AT3G10320; https://doi.org/10.1104/pp.18.01482
- CAT7 (cationic amino acid transporter 7): CAT7; https://doi.org/10.1104/pp.18.01482
- BAM2: BAM2; https://doi.org/10.1104/pp.18.01482
- AT5G22550 (transmembrane protein, putative (DUF247)): AT5G22550; https://doi.org/10.1104/pp.18.01482
- STK (K-box region and MADS-box transcription factor family protein): AGL11; https://doi.org/10.1104/pp.18.01482
- AT4G18450 (Integrase-type DNA-binding superfamily protein): ERF091; https://doi.org/10.1104/pp.18.01482
- MAPKKK20 (mitogen-activated protein kinase kinase kinase 20): MAPKKK20; https://doi.org/10.1104/pp.18.01482
